Non-canonical NFKB pathway in immunity and inflammation
The non-canonical NF-κB pathway in immunity and inflammation. Shao-Cong Sun. Nat Rev Immunol. ;17(9):545-558. PMC5753586, F4

Naive T cell activation via the T cell receptor (TCR) and signalling through the co-receptor CD28 leads to the rapid activation of the canonical nuclear factor-κB (NF-κB) pathway, which contributes to the initial activation and clonal expansion of T cells. T cell activation is associated with TCR stimulation and the inducible expression of several TNF receptor (TNFR) superfamily members such as CD27, CD30, OX40 and 41BB, which mediate the activation of non-canonical NF-κB signalling upon ligation by their ligands on antigen-presenting cells and activated T cells. Non-canonical NF-κB signalling is crucial for the generation and maintenance of effector and memory T cells and also has a role in mediating the induction of effector cytokines,,. Since TNFRs also activate canonical NF-κB signalling, it is likely that the two pathways function cooperatively during the effector and memory phases of T cell responses.

Automatic matches of the figure's words to Homo sapiens gene names (unchecked): TRG, TNFRSF8, NFKB1, TNFRSF4, TRB, CD28, TRD, TRA, CD27, TNFRSF9
